Mitochondrial pathway: Molybdenum cofactor synthesis and proteins
Species: Mus musculus
Database: MitoCarta3.0 (Rath et al. 2021, PMID:33174596)
Parent terms: is a Metals and cofactors

Members (5):
- Mtarc1 (mitochondrial amidoxime reducing component 1): (outer membrane)
- Suox (sulfite oxidase): (intermembrane space)
- Mtarc2 (mitochondrial amidoxime reducing component 2): (outer membrane)
- Mocs1 (molybdenum cofactor synthesis 1): (matrix)
- Abcb7 (ATP-binding cassette, sub-family B member 7): (inner membrane)
